RNA-with-3-prime-pp-5-prime-A-cap (cpd36638) in ModelSEED biochemistry

formula C15H19N5O16P3R2, charge -3; SMILES *OP(=O)([O-])OC[C@H]1O[C@@H](*)[C@H](O)[C@@H]1OP(=O)([O-])OP(=O)([O-])OC[C@H]1O[C@@H](n2cnc3c(N)ncnc32)[C@H](O)[C@@H]1O

Synonyms: an [RNA]-3'-ribonucleoside-3'-(5'-diphosphoadenosine)

MetaCyc RNA-with-3-prime-pp-5-prime-A-cap

Formed in:
- 3 H+ + 3-Prime-Phosphate-Terminated-RNAs + RNA-3-prime-P-cyclase-L-His-adenylate <=> Protein-Histidines + RNA-with-3-prime-pp-5-prime-A-cap (rxn42472)
- 3 H+ + 3-Prime-Phosphate-Terminated-RNAs + RNA-Ligase-L-lysine-adenylate <=> BCCP-monomers + RNA-with-3-prime-pp-5-prime-A-cap (rxn45917)
Consumed in:
- RNA-with-3-prime-pp-5-prime-A-cap <=> AMP + 2 H+ + Cyclic-Phosphate-Terminated-RNAs (rxn47789)